MNXR195838: 1,2,4-trihydroxybenzene:NAD oxidoreductase

Reaction: NADH + Hydroxybenzoquinone + 2 H(+) = benzene-1,2,4-triol + NAD(+)
Mass and charge balanced.
EC numbers: 1.6.5.7 (2-hydroxy-1,4-benzoquinone reductase)

The same reaction in each source database:
- ModelSEED rxn03699 (1,2,4-trihydroxybenzene:NAD oxidoreductase; 2-hydroxy-1,4-benzoquinone reductase; 2-hydroxy-1,4-benzoquinone:NADH oxidoreductase; NADH:2-hydroxy-1,4-benzoquinone oxidoreductase; R05399; hydroxybenzoquinone reductase): NADH + 2 H+ + Hydroxybenzoquinone = NAD + Hydroxyquinol
